MNXR166992: alpha-D-ribose 1-methylphosphonate 5-phosphate C-P-lyase

Reaction: 5'-deoxyadenosine (MNXM1103313) + alpha-D-ribose 1,2-cyclic phosphate 5-phosphate (MNXM13282) + A (MNXM35) + L-methionine (MNXM738804) + methane (MNXM739586) = AH2 (MNXM1105763) + alpha-D-ribose 1-methylphosphonate 5-phosphate (MNXM13283) + S-adenosyl-L-methionine (MNXM1363767)
Not balanced or not checked.
Compounds:
- 5'-deoxyadenosine (MNXM1103313; chebi:17319), C10H13N5O3, charge 0, SMILES C[C@H]1O[C@@H](N2C=NC3=C2N=CN=C3N)[C@H](O)[C@@H]1O
- alpha-D-ribose 1,2-cyclic phosphate 5-phosphate (MNXM13282; chebi:68687), C5H7O10P2, charge -3, SMILES O=P([O-])([O-])OC[C@H]1O[C@@H]2OP(=O)([O-])O[C@@H]2[C@@H]1O
- A (MNXM35; chebi:13193), H4*, charge 0, SMILES [H][*]([H])([H])[H]
- L-methionine (MNXM738804; chebi:57844), C5H11NO2S, charge 0, SMILES CSCC[C@H]([NH3+])C(=O)[O-]
- methane (MNXM739586; chebi:16183), CH4, charge 0, SMILES [H]C([H])([H])[H]
- AH2 (MNXM1105763; chebi:17499), H4*, charge 0, SMILES [H][*]([H])([H])[H]
- alpha-D-ribose 1-methylphosphonate 5-phosphate (MNXM13283; chebi:68686), C6H11O10P2, charge -3, SMILES CP(=O)([O-])O[C@H]1O[C@H](COP(=O)([O-])[O-])[C@@H](O)[C@H]1O
- S-adenosyl-L-methionine (MNXM1363767; chebi:59789), C15H23N6O5S, charge 1, SMILES C[S+](CC[C@H]([NH3+])C(=O)[O-])C[C@H]1O[C@@H](N2C=NC3=C2N=CN=C3N)[C@H](O)[C@@H]1O
EC numbers: 4.7.1.1 (alpha-D-ribose 1-methylphosphonate 5-phosphate C-P-lyase)

The same reaction in each source database:
- Rhea 34707: alpha-D-ribose 1-methylphosphonate 5-phosphate + AH2 + S-adenosyl-L-methionine = alpha-D-ribose 1,2-cyclic phosphate 5-phosphate + methane + 5'-deoxyadenosine + L-methionine + A + H(+)
